# CCT-Prefoldin complex, CCT6A variant
Organism: Mammalia
Source: CORUM 5.0

Subunits:
- CCT2
- CCT3
- CCT4
- CCT5
- CCT6A
- CCT7
- CCT8
- PFDN1
- PFDN2
- PFDN4
- PFDN5
- PFDN6
- TCP1
- VBP1